MNXR174656: Mg2+-ATPase

Reaction: H(+) (MNXM1) [side 1] + PS(20:2(11Z,14Z)/18:2(9Z,12Z)) (MNXM32612) [side 2] + ADP (MNXM40333) [side 1] + phosphate (MNXM9) [side 1] = PS(20:2(11Z,14Z)/18:2(9Z,12Z)) (MNXM32612) [side 1] + ATP (MNXM3) [side 1] + H2O (WATER) [side 1]
Mass and charge balanced. Transport between compartments.
Compounds:
- H(+) (MNXM1; mnx:PROTON), H, charge 1, SMILES [H+]
- PS(20:2(11Z,14Z)/18:2(9Z,12Z)) (MNXM32612; chebi:170700), C44H78NO10P, charge 0, SMILES CCCCC/C=C\C/C=C\CCCCCCCCCC(=O)OC[C@H](COP(=O)(O)OC[C@H](N)C(=O)O)OC(=O)CCCCCCC/C=C\C/C=C\CCCCC
- ADP (MNXM40333; chebi:456216), C10H12N5O10P2, charge -3, SMILES NC1=NC=NC2=C1N=CN2[C@@H]1O[C@H](COP(=O)([O-])OP(=O)([O-])[O-])[C@@H](O)[C@H]1O
- phosphate (MNXM9; chebi:43474), HO4P, charge -2, SMILES [H]OP(=O)([O-])[O-]
- ATP (MNXM3; chebi:30616), C10H12N5O13P3, charge -4, SMILES NC1=NC=NC2=C1N=CN2[C@@H]1O[C@H](COP(=O)([O-])OP(=O)([O-])OP(=O)([O-])[O-])[C@@H](O)[C@H]1O
- H2O (WATER; mnx:WATER), H2O, charge 0, SMILES [H]O[H]
EC numbers: 3.6.3.1 (Transferred entry: 7.6.2.1)

The same reaction in each source database:
- ModelSEED rxn18329 (Mg2+-ATPase; 3.6.3.1-RXN.ce.metaexp.CPD-8401_CPD-8401; ATP phosphohydrolase (phospholipid-flipping); aminophospholipid-transporting ATPase; flippase; phospholipid-translocating ATPase): H2O [inside] + ATP [inside] + 1-(11Z,14Z-eicosadienoyl)-2-(9Z,12Z-octadecatrienoyl)-sn-glycero-3-phosphoserine [inside] = ADP [inside] + Phosphate [inside] + H+ [inside] + 1-(11Z,14Z-eicosadienoyl)-2-(9Z,12Z-octadecatrienoyl)-sn-glycero-3-phosphoserine [outside]
